Possible Homo sapiens genes, matched automatically to the figure's text: ITK, SLC22A3, TGFB1, TGFB2, TGFB3, LOX, OLR1, SNAI1, CDH1, FZR1, ACTA1

Caption: A schematic diagram showing LOX promoting partial EMT in diabetic kidney fibrosis. LOX expression is elevated by high glucose via the TGF-β signaling pathway. LOX, in turn, stabilizes Snail protein, leading to partial EMT of renal tubular epithelial cells, ultimately contributing to diabetic kidney fibrosis
Paper: LOX-induced tubulointerstitial fibrosis via the TGF-β/LOX/Snail axis in diabetic mice. Yicheng Lu, et al. J Transl Med. 2025;23(NA). PMC11716213, F8
Pathway figure: Schematic diagram showing LOX promoting partial EMT in diabetic kidney fibrosis
